MNXR95445: Adenine transport via diffusion

Reaction: adenine (MNXM168) [side 1] = adenine (MNXM168) [side 2]
Mass and charge balanced. Transport between compartments.
Compounds:
- adenine (MNXM168; chebi:16708), C5H5N5, charge 0, SMILES NC1=C2N=CNC2=NC=N1

The same reaction in each source database:
- BiGG ADEt (Adenine transport via diffusion): Adenine [cytosol] = Adenine [extracellular]
- BiGG ADEtex (Adenine transport via diffusion (extracellular to periplasm)): Adenine [periplasm] = Adenine [extracellular]
- BiGG ADEtl (Adenine facilated transport from lysosome): Adenine [cytosol] = Adenine [lysosome]
- BiGG ADEtm (Adenine reversible transport mitochondria): Adenine [mitochondrion] = Adenine [cytosol]
- BiGG EX_ade_e (Adenine exchange): Adenine [model boundary] = Adenine [extracellular]
- MetaCyc TRANS-RXN0-577 (transport of adenine): adenine [outside] => adenine [inside]
- Rhea 71523: adenine(out) = adenine(in)
- SABIO-RK 14548: Adenine [inside] <=> Adenine [outside]
- ModelSEED rxn08065 (adenine transport via diffusion (extracellular to periplasm); ADEtex; EX_ade_e; Transport of adenine; adenine reversible transport; adenine transport via diffusion; transport of adenine): Adenine [inside] = Adenine [outside]
- ModelSEED rxn09786 (Transport of adenine, mitochondrial; EX_ade_e; Transport of adenine; U144; adenine reversible transport; adenine transport via diffusion; transport of adenine): Adenine [inside] = Adenine [outside]
- ModelSEED rxn10918 (adenine transport via diffusion; EX_ade_e; R_ADEt; Transport of adenine; adenine reversible transport; transport of adenine): Adenine [outside] = Adenine [inside]
- ModelSEED rxn33249 (EX_ade_e; TR_met107_c_v; Transport of adenine; adenine reversible transport; adenine transport via diffusion; transport of adenine): Adenine [inside] = Adenine [outside]
- VMH ADEt: Adenine [extracellular] => Adenine [cytosol]
- VMH ADEtex: Adenine [extracellular] => Adenine [periplasm]
- VMH ADEtl: Adenine [lysosome] => Adenine [cytosol]
